Galactose metabolism in Corynebacterium diphtheriae (strain ATCC 700971 / NCTC 13129 / Biotype gravis)

Class: Carbohydrate metabolism

Member: UDP-glucose 4-epimerase, gene galE (DIP1415), UniProt P33119, EC 5.1.3.2
  UDP-alpha-D-glucose = UDP-alpha-D-galactose [RHEA:22168]
  Cofactors: NAD(+)
